Caption: Structure and function of CcO. (a) The H-pathway, comprising a water channel (blue line) and a hydrogen-bond network (red arrow), is the pathway for proton pumping. An electron from Cyt.c is accepted at CuA and transferred to heme a3 via heme a. Protons stored in the proton pool (highlighted in light blue) are obtained from the N-side of CcO via the water channel. (b) Structure of the Cyt.c-CcO complex. CcO is shown as a black Cα trace, Cyt.c as a light blue ribbon drawing and heme as a red stick model. (c) The reaction cycle of CcO comprises six steps. In the R-state the proton pool obtains four protons via the water channel. A proton is then transferred from the proton pool to the P-side of CcO via the hydrogen-bond network upon electron transfer at each step of the reaction step from the P- to F-, F- to O-, O- to E- and E- to R-states.
Paper: Crystallographic studies of cytochrome c and cytochrome c oxidase. Tomitake Tsukihara. J Biochem. 2022 Jan;171(1):13-15. PMC8826895, F1
Pathway figure: Crystallographic studies of cytochrome c and cytochrome c oxidase
